Organism: Pseudomonas aeruginosa PAO1
Location: Cytoplasmic
General function: response to stress

Protein: conserved hypothetical protein (PA4352)